Glycine regulon
Roseiflexus castenholzii DSM 13941, RegPrecise 3

Biological process: Glycine metabolism
Effector: Glycine
Regulator family: RF00504
Regulog: Glycine - Chloroflexia
Regulator type: RNA regulatory element
Size: 5 genes in 1 operons
Method: comparative genomics reconstruction; positions are relative to the first gene's start codon

Regulated operons:
- gcvT-gcvH-gcvP1-PF01636-gcvP2. Element: GATGACGGGCGTGGG... at -235 (score 50.1); CCGACGACCCTCTGG... at -137 (score 44). Genes: gcvT (Rcas_2285): Aminomethyltransferase (glycine cleavage system T protein) (EC 2.1.2.10); gcvH (Rcas_2284): Glycine cleavage system H protein; gcvP1 (Rcas_2283): Glycine dehydrogenase [decarboxylating] (glycine cleavage system P1 protein) (EC 1.4.4.2); PF01636 (Rcas_2282): aminoglycoside phosphotransferase; gcvP2 (Rcas_2281): Glycine dehydrogenase [decarboxylating] (glycine cleavage system P2 protein) (EC 1.4.4.2).
